# gcvR

Organism: Escherichia coli K-12 MG1655
Source: RegulonDB 14.5
Location: 2599906-2600478, forward strand
Promoter sequences: the transcription start is the capital letter

Genes in order:
1. gcvR (b2479): transcriptional regulator GcvR

Transcription units:
- gcvR, from promoter gcvRp2 (sigma70), start -100 from gcvR, sequence acttcccgtgaacatgggccatcctctgtgcaaacaagtgtctcaatggtacgtttggtaTggcattaaaagcaagcagac. Weak evidence, PMID 9537378.
- gcvR, from promoter gcvRp1 (sigma70), start -27 from gcvR, sequence aagcagacagaaccgttctgattgttgtatgcatgttttttttatgctttccttaagaacAactcaccccttaaaggaata. Weak evidence, PMID 9537378.
